Regulon: NtrC regulon
Species: Yersinia pestis KIM
Database: RegPrecise 3
Biological process: Nitrogen assimilation
Effector: Phosphorylated NtrB, signal histidine kinase
Regulator family: Fis
Regulator locus tag: y3806
Regulog: NtrC - Enterobacteriales
Regulator type: Transcription factor
Regulation mode: activator (repressor)
Size: 22 genes in 7 operons
Method: comparative genomics reconstruction; positions are relative to the first gene's start codon

Regulated operons:
Operon ntrB-ntrC
  Site: TGCACCGAAACTGTGCA at -29 (score 5.3)
  ntrB (y3805): Nitrogen regulation protein NR(II) (EC 2.7.3.-)
  ntrC (y3806): Nitrogen regulation protein NR(I), Fis family
Operon glnA
  Sites: TGCACCAAAATAGTGCC at -384 (score 5.6); GGCACCAAAATAGTGCA at -353 (score 5.5)
  glnA (y3804): Glutamine synthetase type I (EC 6.3.1.2)
Operon astC-astA-astD-astB-astE
  Site: TGTACATTTGTAGTGCA at -382 (score 3.6)
  astC (y2349): Succinylornithine transaminase (EC 2.6.1.81)
  astA (y2348): Arginine N-succinyltransferase (EC 2.3.1.109)
  astD (y2347): Succinylglutamic semialdehyde dehydrogenase (EC 1.2.1.71)
  astB (y2346): Succinylarginine dihydrolase (EC 3.5.3.23)
  astE (y2345): Succinylglutamate desuccinylase (EC 3.5.1.96)
Operon glnK-amtB
  Site: TGCACCAACTTGGTGCG at -191 (score 5.8)
  glnK (y1041): nitrogen regulatory protein P-II
  amtB (y1042): Ammonium transporter
Operon gltI-gltJ-gltK-gltL
  Site: TGCCTCTATTTGGTGCG at -278 (score 4.2)
  gltI (y1189): Glutamate-aspartate ABC transporter, substrate-binding component
  gltJ (y1188): Glutamate-aspartate ABC transporter, transmembrane component 1
  gltK (y1187): Glutamate-aspartate ABC transporter, transmembrane component 2
  gltL (y1186): Glutamate-aspartate ABC transporter, ATP-binding component
Operon hisJ-hisQ-hisM-hisP
  Site: AGCACTGAAATGGGGCA at -123 (score 4.8)
  hisJ (y1607): Histidine ABC transporter, substrate-binding component
  hisQ (y1608): Histidine ABC transporter, transmembrane component 1
  hisM (y1609): Histidine ABC transporter, transmembrane component 2
  hisP (y1610): Histidine ABC transporter, ATP-binding component
Operon EAM_0872-EAM_0873-EAM_0874-EAM_0875
  Site: TGCACCTAAATGGTGCG at -205 (score 5.5)
  EAM_0872 (y0932): Predicted ABC transporter, substrate-binding component
  EAM_0873 (y0933): Predicted ABC transporter, permease component 1
  EAM_0874 (y0934): Predicted ABC transporter, permease component 2
  EAM_0875 (y0935): Predicted ABC transporter, ATP-binding component
